Beta-alanine metabolism in Clostridium acetobutylicum ATCC 824
Subsystem of OptFlux repository model iCAC490, a genome-scale metabolic model of Clostridium acetobutylicum ATCC 824. It holds 1 reaction and 1 gene.

reaction | equation | compartment | EC | gene rule | PMID
(R)-Pantoate:beta-alanine ligase (AMP-forming) | ATP + beta-Alanine + (R)-Pantoate ⇌ Diphosphate + AMP + 1.63 H+ + Pantothenate | cytoplasm | 6.3.2.1 | CAC2915 | -